Caption: Process of glycoRNA biosynthesis. GlycoRNA biogenesis depends outilizes the canonical N-glycosylation pathways, the same pathways used by glycoproteins and glycolipids. The biosynthetic pathway of tRNA glycosylation is presented here as an example. 1) RNAs are synthesized in the nucleus and the glycosylation process commences with the modification of specific RNA molecules through the addition of acp3U, a reaction driven by DTW domain-containing 2 (DTWD2) enzyme. This modification enables their subsequent translocation into the endoplasmic reticulum (ER) lumen. Within the ER lumen, GlcNAc2Man5 is transferred to dolichol phosphate, and then flipped to the luminal side by a flippase. After sequential adding of four mannose and three glucose residues to form Glc3Man9GlcNAc2-PP-dolichol, the glycan moiety is transferred by oligosaccharyltransferase (OST) to an N-X-S-T sequon on a nascent peptide chain. 2) The glycoRNAs then traffics through the secretory pathway, undergoing further glycan maturation in Glogi. 3) Finally, the mature glycoRNAs are packaged into vesicles and transported to cell surface to execute their biological functions. Graphical representations with different colors and shapes in the upper left denote different monosaccharides: Hexose (Hex, green or yellow circle), Fucose (Fuc, red triangle), N-Acetylglucosamine (GlcNAc, blue square), and N-Acetylneuraminic Acid (NeuAc, purple diamond) or N-Hydroxyneuraminic Acid (NeuGc, white diamond) residues. Created with BioRender.com
Paper: GlycoRNAs: Biological functions and novel antiviral targets. Yue Kang, et al. Virol Sin. 2026 Feb;41(1). PMC13007297, F2
Pathway figure: Process of glycoRNA biosynthesis
